# TESK1
Type: protein
Organism: Homo sapiens
Identifier: Q15569
Protein name: Dual specificity testis-specific protein kinase 1

Curated causal relations that act on it:
TESK1 (Dual specificity testis-specific protein kinase 1) up-regulates the activity of TESK1 by phosphorylation at Ser220 (EPLAVVGsPYWMAPE).
  Evidence (PMID 10207045; in vitro): These results suggest that autophosphorylation of Ser-215 is an important step to positively regulate the kinase activity of TESK1.
  Evidence (PMID 10207045; Homo sapiens, HeLa cell): Site-directed mutagenesis analyses revealed that Ser-215 within the activation loop of the kinase domain is the site of serine autophosphorylation of TESK1. Replacement of Ser-215 by alanine almost completely abolished serine autophosphorylation and histone H3 kinase activities.

SPRY4 (Protein sprouty homolog 4) down-regulates the activity of TESK1 by binding.
  Evidence (PMID 15584898; Homo sapiens): Spry4 negatively regulates the kinase activity of TESK1 by associating with it through the C-terminal cysteine-rich region of Spry4